MNXR198954: DsbA protein reoxidation reaction (anaerobic)

Reaction: Periplasmic protein disulfide isomerase I (reduced) [side 1] + menaquinone-8 [side 2] = menaquinol-8 [side 2] + Periplasmic protein disulfide isomerase I (oxidized) [side 1]
Not balanced or not checked. Transport between compartments.
Compounds:
- Periplasmic protein disulfide isomerase I (reduced) (MNXM12618; biggM:dsbard), H4*, charge 0, SMILES [H][*]([H])([H])[H]
- menaquinone-8 (MNXM1370054; chebi:44027), C51H72O2, charge 0, SMILES CC(C)=CCC/C(C)=C/CC/C(C)=C/CC/C(C)=C/CC/C(C)=C/CC/C(C)=C/CC/C(C)=C/CC/C(C)=C/CC1=C(C)C(=O)C2=C(C=CC=C2)C1=O
- menaquinol-8 (MNXM1368770; chebi:61684), C51H74O2, charge 0, SMILES CC(C)=CCC/C(C)=C/CC/C(C)=C/CC/C(C)=C/CC/C(C)=C/CC/C(C)=C/CC/C(C)=C/CC/C(C)=C/CC1=C(C)C(O)=C2C=CC=CC2=C1O
- Periplasmic protein disulfide isomerase I (oxidized) (MNXM97004; biggM:dsbaox), H4*, charge 0, SMILES [H][*]([H])([H])[H]

The same reaction in each source database:
- ModelSEED rxn08367 (DsbA protein reoxidation reaction (anaerobic); DSBAO2): 2 H+ [inside] + periplasmic protein disulfide isomerase I (reduced) [outside] + Menaquinone 8 [inside] = periplasmic protein disulfide isomerase I (oxidized) [outside] + Menaquinol 8 [inside]
